Regulator: GABRG2
Type: protein
Organism: Homo sapiens
Identifier: P18507
Protein name: Gamma-aminobutyric acid receptor subunit gamma-2

Targets:
GABRG2 is a component of GABA-A (a1-b1-g2) receptor (complex). PMID 18790874
GABRG2 is a component of GABA-A (a2-b1-g2) receptor (complex). PMID 18790874
GABRG2 is a component of GABA-A (a3-b1-g2) receptor (complex). PMID 18790874
GABRG2 is a component of GABA-A (a4-b1-g2) receptor (complex). PMID 18790874
GABRG2 is a component of GABA-A (a5-b1-g2) receptor (complex). PMID 18790874
GABRG2 is a component of GABA-A (a6-b1-g2) receptor (complex). PMID 18790874